MNXR109452: R05280

Reaction: 3,4-dihydroxybenzoate + NH4(+) = 4-aminobenzoate + O2
Not balanced or not checked.
Compounds:
- 3,4-dihydroxybenzoate (MNXM1137687; chebi:36241), C7H5O4, charge -1, SMILES O=C([O-])C1=CC(O)=C(O)C=C1
- NH4(+) (MNXM729302; chebi:28938), H4N, charge 1, SMILES [H][N+]([H])([H])[H]
- 4-aminobenzoate (MNXM421; chebi:17836), C7H6NO2, charge -1, SMILES NC1=CC=C(C(=O)[O-])C=C1
- O2 (MNXM735438; chebi:15379), O2, charge 0, SMILES O=O
EC numbers: 1.14.12.-

The same reaction in each source database:
- KEGG R05280: 3,4-Dihydroxybenzoate + Ammonia <=> 4-Aminobenzoate + Oxygen + 2 H+
- ModelSEED rxn03592 (R05280): NH3 + Protocatechuate = O2 + 3 H+ + ABEE
